Organism: Homo sapiens
Source: CORUM
Cell line: gastric juice
Purification: molecular sieving; affinity technology
Reference: PMID 7126632

Subunits (1):
- LIPF (lipase F, gastric type): Gastric triacylglycerol lipase; 2 copies

Complex: LIPF homodimer
Using Sephadex G-200 gel filtration, it was shown that gastric triacylglycerol lipase forms a homodimer.
Synonyms: Gastric triacylglycerol lipase homodimer
Functions: triglyceride metabolic process; lipid catabolic process
Drugs: Using enzyme activity experiments with gastric lipase from dog, it was shown that orlistat reversibly inhibits the activity of the LIPF homodimer (PMID: 24508576).
